MNXR147542: (-)-menthol,NADPH:oxygen oxidoreductase (8-hydroxylating)

Reaction: (-)-menthol + H(+) + O2 + NADPH = NADP(+) + 1,4-menthane-3,8-diol + H2O
Mass and charge balanced.
Compounds:
- (-)-menthol (MNXM1346; chebi:15409), C10H20O, charge 0, SMILES CC(C)[C@@H]1CC[C@@H](C)C[C@H]1O
- H(+) (MNXM1; mnx:PROTON), H, charge 1, SMILES [H+]
- O2 (MNXM735438; chebi:15379), O2, charge 0, SMILES O=O
- NADPH (MNXM738702; chebi:57783), C21H26N7O17P3, charge -4, SMILES NC(=O)C1=CN([C@@H]2O[C@H](COP(=O)([O-])OP(=O)([O-])OC[C@H]3O[C@@H](N4C=NC5=C4N=CN=C5N)[C@H](OP(=O)([O-])[O-])[C@@H]3O)[C@@H](O)[C@H]2O)C=CC1
- NADP(+) (MNXM5; chebi:58349), C21H25N7O17P3, charge -3, SMILES NC(=O)C1=CC=C[N+]([C@@H]2O[C@H](COP(=O)([O-])OP(=O)([O-])OC[C@H]3O[C@@H](N4C=NC5=C4N=CN=C5N)[C@H](OP(=O)([O-])[O-])[C@@H]3O)[C@@H](O)[C@H]2O)=C1
- 1,4-menthane-3,8-diol (MNXM735126; chebi:16053), C10H20O2, charge 0, SMILES C[C@@H]1CC[C@@H](C(C)(C)O)[C@H](O)C1
- H2O (WATER; mnx:WATER), H2O, charge 0, SMILES [H]O[H]
EC numbers: 1.14.13.46 ((-)-menthol monooxygenase)

The same reaction in each source database:
- KEGG R02178 ((-)-menthol,NADPH:oxygen oxidoreductase (8-hydroxylating)): (-)-Menthol + Oxygen + NADPH + H+ <=> p-Menthane-3,8-diol + NADP+ + H2O
- MetaCyc --MENTHOL-MONOOXYGENASE-RXN: (-)-menthol + dioxygen + NADPH + H+ => (1R,3R,4R)-p-menthane-3,8-diol + H2O + NADP+
- Rhea 11648: (-)-menthol + NADPH + O2 + H(+) = 1,4-menthane-3,8-diol + NADP(+) + H2O
- ModelSEED rxn01567 ((-)-menthol,NADPH:oxygen oxidoreductase (8-hydroxylating); (-)-menthol monooxygenase; R02178; l-menthol monooxygenase): NADPH + O2 + H+ + L-Menthol = H2O + NADP + p-Menthane-3,8-diol
